secG-leuU
Escherichia coli K-12 MG1655, RegulonDB 14.5

Location: 3322072-3322505, reverse strand
Promoter sequences: the transcription start is the capital letter

Genes in order:
1. secG (b3175): Sec translocon subunit SecG
2. leuU (b3174): tRNA-Leu(GAG)

Transcription units:
- secG. Weak evidence.
- secG, leuU, from promoter secGp1 (sigma70), start -82 from secG, sequence gatacaatgcgataaaattgcccttgcgaaggtcattcgctttggttagtattcacacccGcttcagtgggaaagattaaa; ends at a mapped terminator. Strong evidence, PMID 18033800.
- secG, leuU, from promoter secGp2 (sigma70), start -85 from secG, sequence gttgatacaatgcgataaaattgcccttgcgaaggtcattcgctttggttagtattcacaCccgcttcagtgggaaagatt; ends at a mapped terminator. Strong evidence, PMID 18033800.
- leuU, from promoter leuUp (sigma70), start -120 from leuU, sequence ggcgctgctggcaacgttattcttcatcatcagtctggtgctgggtaacatcaatagcaaCaaaaccaataaaggtagcga. Weak evidence.
